N-methyl-terminal-PPK (cpd27615) in ModelSEED biochemistry

formula C17H31N4O3R, charge 2; SMILES *C(=O)[C@H](CCCC[NH3+])NC(=O)[C@@H]1CCCN1C(=O)[C@@H]1CCC[NH+]1C

Synonyms: N-terminal N-methyl-L-prolyl-L-prolyl-L-lysine residue; an N terminal N-methyl-PPK-[protein]; an N terminal methyl-PPK-[protein]

MetaCyc N-methyl-terminal-PPK; ChEBI 138060

Formed in:
- S-Adenosyl-L-methionine + N-terminal-PPK <=> S-Adenosyl-homocysteine + H+ + N-methyl-terminal-PPK (rxn23483, EC 2.1.1.-)
Consumed in:
- S-Adenosyl-L-methionine + N-methyl-terminal-PPK <=> S-Adenosyl-homocysteine + H+ + NN-dimethyl-terminal-PPK (rxn23484, EC 2.1.1.-)